Aox4 (MGI:MGI:1919122)
GO-CAM causal activity model. Organism: Mus musculus.

Annotated activities:
- Aox4 has aldehyde oxidase activity [sequence alignment: PMID 11562361]
- Aox4 has electron transfer activity [sequence alignment: PMID 11562361]
- Aox4 has molybdenum ion binding [sequence alignment: PMID 11562361]